Enzyme: N-acetylmuramoyl-L-alanyl-D-glutamyl-L-lysyl-(N6-glycyl)-D-alanyl-D-alanine-diphosphoundecaprenyl-N-acetylglucosamine:glycine glycyltransferase
EC 2.3.2.17
Class: Transferases > Acyltransferases > Aminoacyltransferases
Systematic name: MurNAc-L-Ala-D-isoglutaminyl-L-Lys-(N6-Gly)-D-Ala-D-Ala-diphospho-ditrans,octacis-undecaprenyl-GlcNAc:glycine glycyltransferase
Also called: femA (gene name); N-acetylmuramoyl-L-alanyl-D-glutamyl-L-lysyl-(N6-glycyl)-D-alanyl-D-alanine-ditrans,octacis-diphosphoundecaprenyl-N-acetylglucosamine:glycine glycyltransferase

[Reaction]
* MurNAc-L-Ala-D-isoglutaminyl-L-Lys-(N6-Gly)-D-Ala-D-Ala-diphospho-ditrans,octacis-undecaprenyl-GlcNAc + 2 glycyl-tRNAGly = MurNAc-L-Ala-D-isoglutaminyl-L-Lys-(N6-tri-Gly)-D-Ala-D-Ala-diphospho-ditrans,octacis-undecaprenyl-GlcNAc + 2 tRNAGly

[Reactions in KEGG]
* 2 Glycyl-tRNA(Gly) + Undecaprenyl-diphospho-N-acetylmuramoyl-(N-acetylglucosamine)-L-alanyl-D-isoglutaminyl-L-lysyl-(glycyl)-D-alanyl-D-alanine <=> 2 tRNA(Gly) + Undecaprenyl-diphospho-N-acetylmuramoyl-(N-acetylglucosamine)-L-alanyl-D-isoglutaminyl-L-lysyl-(glycyl)3-D-alanyl-D-alanine (R08777)

[Substrates]
* MurNAc-L-Ala-D-isoglutaminyl-L-Lys-(N6-Gly)-D-Ala-D-Ala-diphospho-ditrans,octacis-undecaprenyl-GlcNAc; glycyl-tRNA(Gly)

[Products]
* MurNAc-L-Ala-D-isoglutaminyl-L-Lys-(N6-tri-Gly)-D-Ala-D-Ala-diphospho-ditrans,octacis-undecaprenyl-GlcNAc; tRNA(Gly)

[Pathways]
* Peptidoglycan biosynthesis (map00550)
* Metabolic pathways (map01100)

[Comment]
* This enzyme catalyses the successive transfer of two Gly moieties from charged tRNAs to MurNAc-L-Ala-D-isoglutaminyl-L-Lys-(N6-Gly)-D-Ala-D-Ala-diphospho-ditrans,octacis-undecaprenyl-GlcNAc, attaching them to a Gly residue previously attached by EC 2.3.2.16 (lipid II:glycine glycyltransferase) to the N6 of the L-Lys at position 3 of the pentapeptide. This is the second step in the synthesis of the pentaglycine interpeptide bridge that is used by Staphylococcus aureus for the crosslinking of different glycan strands to each other. The next step is catalysed by EC 2.3.2.18 (N-acetylmuramoyl-L-alanyl-D-glutamyl-L-lysyl-(N6-triglycine)-D-alanyl-D-alanine-diphosphoundecaprenyl-N-acetylglucosamine:glycine glycyltransferase). This enzyme is essential for methicillin resistance [1].

[Orthologs]
* peptidoglycan pentaglycine glycine transferase (the second and third glycine) (femA, K11694)

[History]
* EC 2.3.2.17 created 2010

[References]
* Berger-Bachi B et al. FemA, a host-mediated factor essential for methicillin resistance in Staphylococcus aureus: molecular cloning and characterization. Mol Gen Genet 219:263-9 (1989) PMID:2559314
* Johnson S et al. FemA of Staphylococcus aureus: isolation and immunodetection. FEMS Microbiol Lett 132:221-8 (1995) PMID:7590176
* Benson TE et al. X-ray crystal structure of Staphylococcus aureus FemA. Structure 10:1107-15 (2002) PMID:12176388
* Schneider T et al. In vitro assembly of a complete, pentaglycine interpeptide bridge containing cell wall precursor (lipid II-Gly5) of Staphylococcus aureus. Mol Microbiol 53:675-85 (2004) PMID:15228543
